Organism: Danio rerio
Specific function: Plays an important role in cell protection against oxidative stress and in the regulation of redox-related calcium homeostasis. Regulates the calcium level of the ER by protecting the calcium pump ATP2A2 against the oxidoreductase ERO1A-mediated oxidative damage (By similarity). Acts as a modulator of ryanodine receptor (RyR) activity: protects RyR from oxidation due to increased oxidative stress, or directly controls the RyR redox state, regulating the RyR-mediated calcium mobilization required for normal muscle development and differentiation (PubMed:18713863). Plays an important role in muscle development and differentiation during early development. Required for development of the slow muscle fiber lineage (PubMed:18713863). Required for the correct organization and attachment of the myofibrils, as well as for the continuity and integrity of the connective tissue that forms the myoseptum (PubMed:17123513).

Associated metabolites
ryanodine

Gene Ontology
Biological process: skeletal muscle fiber development; calcium ion homeostasis; calcium-mediated signaling; muscle fiber development; regulation of ryanodine-sensitive calcium-release channel activity; muscle tissue development
Cellular component: endoplasmic reticulum membrane; integral to membrane
Molecular function: oxidoreductase activity

References
PMID 12915322, PMID 17123513, PMID 18713863

Protein: Selenoprotein N (gene SELENON, UniProt Q3Y4E2, HMDBP14186); also called SePN, SelN